Angptl3 (MGI:MGI:1353627)
Organism: Mus musculus
Type: Gene Ontology causal activity model

Annotated activities:
- Angptl3 acts causally upstream of or within triglyceride homeostasis [GO_REF:0000008]
Other statements:
- Angptl3 (located in Golgi apparatus) [PMID 23918928]
- Angptl3 (located in cell surface) [PMID 23918928]
- Angptl3 (located in early endosome) [PMID 23918928]
- Angptl3 (located in extracellular region) [PMID 10644446]